ube2d2 (ZFIN:ZDB-GENE-120312-1)
Organism: Danio rerio
Type: Gene Ontology causal activity model

Annotated activities:
- ube2d2 acts causally upstream of or within negative regulation of smoothened signaling pathway [PMID 28887318]